L-isoleucine biosynthesis in Yersinia pestis bv. Antiqua (strain Antiqua)

Class: Amino-acid biosynthesis

Sub-pathway: L-isoleucine from 2-oxobutanoate
Step 2 of 4: Ketol-acid reductoisomerase (NADP(+)), gene ilvC (YPA_0132), UniProt Q1CBS1, EC 1.1.1.86
  (2R)-2,3-dihydroxy-3-methylbutanoate + NADP(+) = (2S)-2-acetolactate + NADPH + H(+) [RHEA:22068]
  (2R,3R)-2,3-dihydroxy-3-methylpentanoate + NADP(+) = (S)-2-ethyl-2-hydroxy-3-oxobutanoate + NADPH + H(+) [RHEA:13493]
  Cofactors: Mg(2+)
  Evidence for the pathway: by sequence model
Step 3 of 4: Dihydroxy-acid dehydratase, gene ilvD (YPA_0124), UniProt Q1CBS9, EC 4.2.1.9
  (2R)-2,3-dihydroxy-3-methylbutanoate => 3-methyl-2-oxobutanoate + H2O [RHEA:24809]
  (2R,3R)-2,3-dihydroxy-3-methylpentanoate => (S)-3-methyl-2-oxopentanoate + H2O [RHEA:27694]
  Cofactors: [2Fe-2S] cluster, Mg(2+)
  Evidence for the pathway: by sequence model
